C-MYB transcription factor network
Signed pathway graph from NCI-PID. Organism: Homo sapiens.
Genes (72): ADA, ADORA2B, ANPEP, ATP2B1, BCL2, BIRC3, CA1, CASP6, CBX4, CCNA1, CCNB1, CD34, CD4, CDK6, CDKN1A, CDKN1B, CDKN2A, CEBPA, CEBPB, CLTA, COL1A2, COPA, CREBBP, CSF1R, ELANE, ETS1, ETS2, GATA1, GATA3, GSTM1, H2AZ1, HES1, HIPK2, HSPA5, HSPA8, IQGAP1, KIT, KITLG, LEF1, LYZ, MAD1L1, MAF, MAT2A, MCM4, MPO, MYB, MYC, MYF6, NLK, NRAS, PAX5, PIAS3, PIM1, PPID, PPP3CA, PRTN3, PTCRA, PTGS2, RAG2, SKI, SLC1A5, SLC25A3, SMARCA2, SND1, SP1, SPI1, TFEC, TOM1, UBE2I, WNT1, YEATS4, ZFPM1

- CEBP activates transcription of (+) ELA2; TOM1; PRTN3
- SPI1 activates transcription of (+) LYZ; ELA2; CSF1R; PRTN3
- MYOD/Cbp/p300 activates transcription of (+) MYF6
- ATBF1-A represses transcription of (-) MYF6
- ATRA activates or gives rise to (+) MYB
- BRM/CEBP is a complex of CEBP, BRM
- BRM/CEBP activates transcription of (+) MIM-1
- CDKN1A activates or gives rise to (+) CDK6/Cyclin D1
- CDKN1B activates or gives rise to (+) CDK6/Cyclin D1
- CEBPA activates transcription of (+) LYZ
- Cbp/p300 activates transcription of (+) GATA1
- ETS activates transcription of (+) CSF1R
- ETS1 activates transcription of (+) ANPEP
- ETS2 activates transcription of (+) KIT
- PIAS3 activates or gives rise to (+) MYB
- RAS family/GTP activates or gives rise to (+) PIM1
- SP1 activates transcription of (+) MAT2A
- T-Lymphocyte activates transcription of (+) RAG2
- UBE2I activates or gives rise to (+) MYB
- WNT1 activates or gives rise to (+) TAK1/TAB family
- TAK1/TAB family activates or gives rise to (+) HIPK2; TAK1/TAB family
- HIPK2 activates or gives rise to (+) NLK
- NLK activates or gives rise to (+) MYB
- ZFPM1 represses transcription of (-) MYB
- p16INK4a activates or gives rise to (+) CDK6/Cyclin D1
- MYB activates transcription of (+) RAG2; LYZ; BCL2; COL1A2; PTGS2; MAD1L1; ELA2; GATA3; ADA; KIT; CEBPB; PPP3CA; COPA; SLC1A5; KITLG; BIRC3; HSPA8; CCNA1; PTCRA; SLC25A3; TFEC; ANPEP; TCR-delta; GRP78; CASP6; H2AFZ; TOM1; GSTM1; CD34; MYC; MCM4; CD4; MAT2A; IQGAP1; ADORA2B; CA1; MPO; CLTA; hPC2; YEATS4; PRTN3; CCNB1; MIM-1
- MYB promotes (+) proteasomal ubiquitin-dependent protein catabolic process (process)
- MYB represses transcription of (-) CSF1R; MIM-1; NRAS; PMCA1
- MYOD/Cbp/p300/Myb is a complex of MYB, MYOD/Cbp/p300
- MYOD/Cbp/p300/Myb represses transcription of (-) MYF6
- SKI/SIN3a/NCoR1/TIF1B/Myb is a complex of MYB, SKI/SIN3a/NCoR1/TIF1B
- SKI/SIN3a/NCoR1/TIF1B/Myb represses transcription of (-) MYC
- PIM1/p100/Myb is a complex of MYB, SND1, PIM1
- PIM1/p100/Myb activates transcription of (+) MIM-1
- Myb/PAX5/LEF1 is a complex of LEF1, PAX5, MYB
- Myb/PAX5/LEF1 activates transcription of (+) RAG2
- HES1/Myb is a complex of MYB, HES1
- HES1/Myb represses transcription of (-) CD4
- CDK6/Cyclin D1/Myb is a complex of MYB, CDK6/Cyclin D1
- CEBPB activates transcription of (+) CEBPB
- Myb/MAF is a complex of MAF, MYB
- Myb/MAF represses transcription of (-) ANPEP
- Myb/Cbp is a complex of CREBBP, MYB
- Myb/Cbp activates transcription of (+) MIM-1
- Myb/CYP-40 is a complex of PPID, MYB
- GATA1 activates transcription of (+) CA1
- GATA1 represses transcription of (-) MYB
- Myb/GATA1 is a complex of GATA1, MYB
- Myb/GATA1 represses transcription of (-) GATA1